Organism: Xylella fastidiosa (strain M23)

Member: Lipoprotein signal peptidase, gene lspA (XfasM23_1520), UniProt B2I6V1, EC 3.4.23.36
  Release of signal peptides from bacterial membrane prolipoproteins. Hydrolyzes -Xaa-Yaa-Zaa-|-(S,diacylglyceryl)Cys-, in which Xaa is hydrophobic (preferably Leu), and Yaa (Ala or Ser) and Zaa (Gly or Ala) have small, neutral side chains.
  Location: Cell inner membrane; Multi-pass membrane protein
  Evidence for the pathway: by sequence model

Pathway: lipoprotein biosynthesis (signal peptide cleavage) (protein modification) in Xylella fastidiosa (strain M23).
